Curated chemical-gene interactions, Comparative Toxicogenomics Database
Organism: Macaca fascicularis

Interactions in context:
- HSD17B12 protein results in increased metabolism of the compound (PMID 17280614)

Compound: Estrone (MeSH D004970)
